5-phospho-alpha-D-ribose 1-diphosphate biosynthesis in Rhodopseudomonas palustris (strain ATCC BAA-98 / CGA009)

Class: Metabolic intermediate biosynthesis

Sub-pathway: 5-phospho-alpha-D-ribose 1-diphosphate from D-ribose 5-phosphate (route II)
Step 3 of 3: Ribose 1,5-bisphosphate phosphokinase PhnN, gene phnN (RPA0688), UniProt Q6NBY8, EC 2.7.4.23
  alpha-D-ribose 1,5-bisphosphate + ATP = 5-phospho-alpha-D-ribose 1-diphosphate + ADP [RHEA:20109]
  Evidence for the pathway: by sequence model
